NUP58 (nucleoporin like 1)
Signalling relations curated in SPIKE. Organism: Homo sapiens.

- Member of: Nup62 Complex (complex)
- Interacts with: APC (Y2H) [PMID 20936779]; NUP62 (IP) [PMID 16189514]